Pathway: FAD biosynthesis
Organism: Halorhabdus utahensis (strain DSM 12940 / JCM 11049 / AX-2)

Class: Cofactor biosynthesis

Sub-pathway: FAD from FMN
Step 1 of 1: FAD synthase, gene ribL (Huta_0715), UniProt C7NTR1, EC 2.7.7.2
  FMN + ATP + H(+) = FAD + diphosphate [RHEA:17237]
  Cofactors: a divalent metal cation
  Evidence for the pathway: by sequence model
